A compound

Properties:
* Formula: C15H24N2O
* Exact mass: 248.1889
* Mol weight: 248.36

Classification:
* Phytochemical compounds > Alkaloids > Alkaloids derived from lysine > Quinolizidine alkaloids

This compound is Aphylline.
KEGG compound C10752
Also called: (+)-Aphylline

Cross-references:
* CAS: 577-37-7
* PubChem: 12935
* ChEBI: 2767
* KNApSAcK: C00002209 C00007692
* J-GLOBAL: J102.989D
